superpathway of tetrathionate reduction (Salmonella typhimurium) (MetaCyc pathway; reactions matched in BKMS-react)

-  (EC 1.8.5.M1): hydrogen sulfide + [DsrC protein]-dithiol + electron-transfer quinone = [DsrC]-trisulfide + electron-transfer quinol
   note: natural substrates, protein
   ids: MetaCyc RXN-17804
-  (EC 1.8.1.M5): [DsrC]-trisulfide + H2O + NAD+ = sulfite + [DsrC protein]-dithiol + NADH + H+
   note: natural substrates, protein
   ids: MetaCyc RXN-17803
Gene names in square brackets are Swiss-Prot proteins with that EC number.